Relations of Homo sapiens DPF1 in Comparative Toxicogenomics Database, through Pathway Commons
Gene-to-gene relations here were derived automatically, often by joining two papers through a shared chemical. They need not mean that one gene acts on the other.

DPF1 is affected by CGP 52608 [PMID 28238834]; L-ascorbic acid [PMID 26424790]; N(alpha)-methyl-L-tryptophan [PMID 31054353]; aristolochic acid A [PMID 33212167]; benzo[a]pyrene [PMID 27901495, 30157460, 32234424]; benzo[e]pyrene [PMID 30157460]; bisphenol A [PMID 31601247]; calcitriol [PMID 21592394]; dexamethasone [PMID 26424790]; dioxygen [PMID 26516004]; fulvestrant [PMID 31601247]; glycerol 2-phosphate [PMID 26424790]; methapyrilene [PMID 30157460]; sodium arsenite [PMID 29361514, 34032870]; sunitinib [PMID 31533062]; temozolomide [PMID 31758290]; testosterone [PMID 21592394]; thapsigargin [PMID 22378314]; trichostatin A [PMID 28542535]; tunicamycin [PMID 22378314]; urethane [PMID 28818685]; valproic acid [PMID 23527032, 25979313, 29154799].
DPF1 is in a complex with RORA.